Reaction: trichloroacetate + NADP(+) + H2O = 2,2,2-trichloroethanol + O2 + NADPH
Not balanced or not checked.
Compounds:
- trichloroacetate (MNXM3108; chebi:27455), C2Cl3O2, charge -1, SMILES O=C([O-])C(Cl)(Cl)Cl
- NADP(+) (MNXM5; chebi:58349), C21H25N7O17P3, charge -3, SMILES NC(=O)C1=CC=C[N+]([C@@H]2O[C@H](COP(=O)([O-])OP(=O)([O-])OC[C@H]3O[C@@H](N4C=NC5=C4N=CN=C5N)[C@H](OP(=O)([O-])[O-])[C@@H]3O)[C@@H](O)[C@H]2O)=C1
- H2O (WATER; mnx:WATER), H2O, charge 0, SMILES [H]O[H]
- 2,2,2-trichloroethanol (MNXM3152; chebi:28094), C2H3Cl3O, charge 0, SMILES OCC(Cl)(Cl)Cl
- O2 (MNXM735438; chebi:15379), O2, charge 0, SMILES O=O
- NADPH (MNXM738702; chebi:57783), C21H26N7O17P3, charge -4, SMILES NC(=O)C1=CN([C@@H]2O[C@H](COP(=O)([O-])OP(=O)([O-])OC[C@H]3O[C@@H](N4C=NC5=C4N=CN=C5N)[C@H](OP(=O)([O-])[O-])[C@@H]3O)[C@@H](O)[C@H]2O)C=CC1

The same reaction in each source database:
- ModelSEED: NADPH + O2 + Trichloroethanol = H2O + NADP + 2 H+ + Trichloroacetate

Names: Trichloroethanol, NADPH:oxygen oxidoreductase (RH-hydroxylating or -epoxidizing); -epoxidizing); R07107; Trichloroethanol, NADPH:oxygen oxidoreductase (RH-hydroxylating or; rxn1385_x; unspecific monooxygenase
EC numbers: 1.14.14.1 (unspecific monooxygenase)
Source identifiers: ModelSEED rxn04910, ModelSEED rxn31978
MetaNetX MNXR134780
